Reaction: UDP-N-acetyl-alpha-D-galactosamine + GLUCURONYL-ETCETERA-GALACTOSYLPROTEOGLYC = UDP + ACETYL-ETCETERA-GALACTOSYLPROTEOGLYCAN
Not balanced or not checked.
Compounds:
- UDP-N-acetyl-alpha-D-galactosamine (MNXM1100890; chebi:67138), C17H25N3O17P2, charge -2, SMILES CC(=O)N[C@H]1[C@@H](OP(=O)([O-])OP(=O)([O-])OC[C@H]2O[C@@H](N3C=CC(=O)NC3=O)[C@H](O)[C@@H]2O)O[C@H](CO)[C@H](O)[C@@H]1O
- GLUCURONYL-ETCETERA-GALACTOSYLPROTEOGLYC (MNXM525957; seedM:cpd27112), C12H18O12*, charge -1, SMILES [*]O[C@@H]1O[C@H](CO)[C@H](O)[C@H](O[C@@H]2O[C@H](C(=O)[O-])[C@@H](O)[C@H](O)[C@H]2O)[C@H]1O
- UDP (MNXM1102128; chebi:58223), C9H11N2O12P2, charge -3, SMILES O=C1C=CN([C@@H]2O[C@H](COP(=O)([O-])OP(=O)([O-])[O-])[C@@H](O)[C@H]2O)C(=O)N1
- ACETYL-ETCETERA-GALACTOSYLPROTEOGLYCAN (MNXM491024; seedM:cpd22229)

The same reaction in each source database:
- ModelSEED: UDP-N-acetyl-D-galactosamine + GLUCURONYL-ETCETERA-GALACTOSYLPROTEOGLYC = UDP + H+ + ACETYL-ETCETERA-GALACTOSYLPROTEOGLYCAN

Names: N-acetylgalactosaminyltransferase I; 2.4.1.174-RXN.c; UDP-N-acetyl-D-galactosamine:D-glucuronyl-(1->3)-beta-D-galactosyl-proteoglycan 4-beta-N-acetylgalactosaminyltransferase; UDP-N-acetyl-D-galactosamine:D-glucuronyl-1,3-beta-D-galactosyl-proteoglycan beta-1,4-N-acetylgalactosaminyltransferase; glucuronylgalactosylproteoglycan 4-beta-N-acetylgalactosaminyltransferase; glucuronylgalactosylproteoglycan beta-1,4-N-acetylgalactosaminyltransferase; uridine diphosphoacetylgalactosamine-chondroitin acetylgalactosaminyltransferase I; 2.4.1.174-RXN.g
EC numbers: 2.4.1.174 (glucuronylgalactosylproteoglycan 4-beta-N-acetylgalactosaminyltransferase)
Source identifiers: ModelSEED rxn17540, ModelSEED rxn17541
MetaNetX MNXR174095
